Pathway: 3-phenylpropanoate degradation
Organism: Burkholderia cenocepacia (strain HI2424)

Class: Aromatic compound metabolism

Member: 3-(3-hydroxy-phenyl)propionate/3-hydroxycinnamic acid hydroxylase, gene mhpA (Bcen2424_6722), UniProt A0KE38, EC 1.14.13.127
  3-(3-hydroxyphenyl)propanoate + NADH + O2 + H(+) = 3-(2,3-dihydroxyphenyl)propanoate + NAD(+) + H2O [RHEA:24785]
  (2E)-3-(3-hydroxyphenyl)prop-2-enoate + NADH + O2 + H(+) = (2E)-3-(2,3-dihydroxyphenyl)prop-2-enoate + NAD(+) + H2O [RHEA:27846]
  Cofactors: FAD
  Evidence for the pathway: by sequence model
